EC 4.2.2.n2: peptidoglycan lytic endotransglycosylase

Reaction catalysed:
- Endolytic cleavage of the (1->4)-beta-glycosidic linkage between N-acetylmuramic acid (MurNAc) and N-acetylglucosamine (GlcNAc) residues in peptidoglycan with concomitant formation of a 1,6-anhydrobond in the MurNAc residue
Class: Lyases (EC 4.-.-.-) > Carbon-oxygen lyases (EC 4.2.-.-) > Acting on polysaccharides (EC 4.2.2.-)

Swiss-Prot proteins (41 in 40 organisms):
- Citrobacter koseri (strain ATCC BAA-895 / CDC 4225-83 / SGSC4696): emtA (A8AFS5)
- Cronobacter sakazakii (strain ATCC BAA-894) (Enterobacter sakazakii): emtA (A7MKC3)
- Enterobacter sp. (strain 638): emtA (A4WBE8)
- Escherichia coli (strain 55989 / EAEC): emtA (B7LGV3)
- Escherichia coli (strain ATCC 8739 / DSM 1576 / NBRC 3972 / NCIMB 8545 / WDCM 00012 / Crooks): emtA (B1IU99)
- Escherichia coli (strain K12 / DH10B): emtA (B1XAN4)
- Escherichia coli (strain K12 / MC4100 / BW2952): emtA (C4ZTN4)
- Escherichia coli (strain K12): emtA (P0C960)
- Escherichia coli (strain SMS-3-5 / SECEC): emtA (B1LHX3)
- Escherichia coli (strain UTI89 / UPEC): emtA (Q1RCQ2)
- Escherichia coli O127:H6 (strain E2348/69 / EPEC): emtA (B7UQ77)
- Escherichia coli O157:H7: emtA (Q8XDJ7)
- Escherichia coli O157:H7 (strain EC4115 / EHEC): emtA (B5YXL7)
- Escherichia coli O17:K52:H18 (strain UMN026 / ExPEC): emtA (B7N3Z9)
- Escherichia coli O1:K1 / APEC: emtA (A1AAB6)
- Escherichia coli O45:K1 (strain S88 / ExPEC): emtA (B7MK90)
- Escherichia coli O6:H1 (strain CFT073 / ATCC 700928 / UPEC): emtA (P59243)
- Escherichia coli O6:K15:H31 (strain 536 / UPEC): emtA (Q0TII2)
- Escherichia coli O7:K1 (strain IAI39 / ExPEC): emtA (B7NUV4)
- Escherichia coli O8 (strain IAI1): emtA (B7LXA7)
- Escherichia coli O81 (strain ED1a): emtA (B7MTX1)
- Escherichia fergusonii (strain ATCC 35469 / DSM 13698 / CCUG 18766 / IAM 14443 / JCM 21226 / LMG 7866 / NBRC 102419 / NCTC 12128 / CDC 0568-73): emtA (B7LSJ1)
- Escherichia phage P2 (Bacteriophage P2): K (P51771)
- Escherichia phage lambda (Bacteriophage lambda): R (P03706)
- Klebsiella pneumoniae subsp. pneumoniae (strain ATCC 700721 / MGH 78578): emtA (A6TAW0)
- Klebsiella variicola (strain 342) (Klebsiella pneumoniae): emtA (B5XQ85)
- Salmonella choleraesuis (strain SC-B67): emtA (Q57NL3)
- Salmonella enteritidis PT4 (strain P125109): emtA (B5R2X1)
- Salmonella gallinarum (strain 287/91 / NCTC 13346): emtA (B5R901)
- Salmonella paratyphi A (strain AKU_12601): emtA (B5BI54)
- Salmonella paratyphi A (strain ATCC 9150 / SARB42): emtA (Q5PN08)
- Salmonella paratyphi B (strain ATCC BAA-1250 / SPB7): emtA (A9MVX1)
- Salmonella paratyphi C (strain RKS4594): emtA (C0Q334)
- Salmonella typhi: emtA (Q8XGT6)
- Salmonella typhimurium (strain LT2 / SGSC1412 / ATCC 700720): emtA (Q7CQE4)
- Shigella boydii serotype 4 (strain Sb227): emtA (Q31ZN3)
- Shigella dysenteriae serotype 1 (strain Sd197): emtA (Q32H22)
- Shigella flexneri: emtA2 (Q83RQ0), emtA (Q83RP9)
- Shigella flexneri serotype 5b (strain 8401): emtA (Q0T5K7)
- Shigella sonnei (strain Ss046): emtA (Q3Z2V5)
